HNRNPA2B1 (heterogeneous nuclear ribonucleoprotein A2/B1)
Signalling relations curated in SPIKE. Organism: Homo sapiens.

Member of: capped, methylated pre-mRNP:CBC complex (complex); Spliceosomal E Complex (complex); Spliceosomal active C complex with lariat containi (complex)
Interacts with: ZMAT3 (IP) [PMID 18519039]; TOP1 (Y2H) [PMID 17145710]; ACTB (Y2H) [PMID 17145710]; H2AX (IP) [PMID 20000738]; HNRNPA2B1 (Y2H) [PMID 15518812]; HNRNPA2B1 (Y2H) [PMID 15518812]; RBM3 (Y2H) [PMID 15518812]; PRNP [PMID 16294306]; TOB1 [PMID 18377426]; DHX9 (IP) [PMID 18519039]; GRB2 (Y2H) [PMID 17145710]; SF3A2 [PMID 17332742]; ZMYM2 (IP) [PMID 15975576]